Level of organisation: Cellular
Upstream events: Increase, Reactive oxygen species
Downstream events: Inflamatory events in light-exposed tissues
Taxa (evidence): human (high)
Life stages: All life stages (high)
Sex: Mixed (high)

Name: Oxidation of membrane lipids
Key event 1594, AOP-Wiki

Part of:
- Adverse outcome pathway on photochemical toxicity initiated by light exposure (AOP 282, as key event)

How it works:
Lipid peroxidation of membrane lipids has been considered to be one of the major mechanisms in phototoxic skin responses induced by photoreactive chemicals (Castell et al., 1994, Girotti, 1990, 2001, Onoue et al., 2011, Onoue and Tsuda, 2006, Seto et al., 2013).

How it is measured or detected:
An in vitro system using thiobarbituric acid can monitor lipid peroxidation by photoactivated chemicals (Onoue et al., 2011, Onoue and Tsuda, 2006).

Taxonomic applicability:
Chemicals: This KE applies to a wide range of chemicals. The chemicals generate a reactive species, such as reactive oxygen species, following absorption of photon energy from light within the range of natural sunlight (290-700 nm) (ICH, 2014, Onoue and Tsuda, 2006).
Sex: This KE applies to both males and females.
Life stages: The relevant life stages for this KE are all life stages after born.
Taxonomic: This KE mainly applies to human.

References:
Castell JV, Gomez-Lechon MJ, Grassa C, Martinez LA, Miranda MA, Tarrega P. Photodynamic lipid peroxidation by the photosensitizing nonsteroidal antiinflammatory drugs suprofen and tiaprofenic acid. Photochem Photobiol. 1994;59:35-9.
Girotti AW. Photodynamic lipid peroxidation in biological systems. Photochem Photobiol. 1990;51:497-509.
Girotti AW. Photosensitized oxidation of membrane lipids: reaction pathways, cytotoxic effects, and cytoprotective mechanisms. J Photochem Photobiol B. 2001;63:103-13.
ICH. ICH Guideline S10 Guidance on Photosafety Evaluation of Pharmaceuticals.: International Council on Harmonisation of Technical Requirements for Registration of Pharmaceuticals for Human Use; 2014.
Onoue S, Seto Y, Ochi M, Inoue R, Ito H, Hatano T, et al. In vitro photochemical and phototoxicological characterization of major constituents in St. John's Wort (Hypericum perforatum) extracts. Phytochemistry. 2011;72:1814-20.
Onoue S, Tsuda Y. Analytical studies on the prediction of photosensitive/phototoxic potential of pharmaceutical substances. Pharmaceutical research. 2006;23:156-64.
Seto Y, Inoue R, Kato M, Yamada S, Onoue S. Photosafety assessments on pirfenidone: photochemical, photobiological, and pharmacokinetic characterization. J Photochem Photobiol B. 2013;120:44-51.